A lipid-related gene of Rattus norvegicus (LIPID MAPS Proteome Database).

EC Number: 2.3.1.16
Summary: mitochondrial matrix protein with acetyl-Coenzyme A acyltransferase 2 activity [RGD, Feb 2006]
Catalytic Activity: Acyl-CoA + acetyl-CoA = CoA + 3-oxoacyl-CoA.
Function: Abolishes BNIP3-mediated apoptosis and mitochondrial damage
Pathway: Lipid metabolism; fatty acid metabolism.
Similarity: Belongs to the thiolase family
Subcellular Location: Mitochondrion . Note=Colocalizes with BNIP3 in the mitochondria
Subunit: Homotetramer. Interacts with BNIP3 (By similarity)
KEGG pathways: beta-Oxidation; Fatty acid biosynthesis, elongation, mitochondria; Fatty acid degradation; Fatty acid elongation; Fatty acid metabolism; Metabolic pathways; Valine, leucine and isoleucine degradation
GO function: acetyl-CoA C-acyltransferase activity (IDA)
GO process: acetyl-CoA metabolic process (IDA); fatty acid beta-oxidation (IDA); negative regulation of mitochondrial outer membrane permeabilization involved in apoptotic signaling pathway (ISS)
GO component: mitochondrial matrix (IDA); mitochondrion (IDA)
Domains: Thiolase; Thiolase, C-terminal; Thiolase, N-terminal; Thiolase, active site; Thiolase, acyl-enzyme intermediate active site; Thiolase, conserved site; Thiolase-like; Thiolase-like, subgroup

Together, these records describe Acaa2, acetyl-CoA acyltransferase 2 (Rattus norvegicus).